TLK1: pathway-derived functional interactions
Reactome functional interaction network. Organism: Homo sapiens.

TLK1 is acted on by [expression control] CTCF, RAD21, SMC3.